5 reactions in ModelSEED biochemistry, ordered through shared intermediates.

1. ecdysone:oxygen 3-oxidoreductase (rxn01707): O2 + Ecdysone => H2O2 + 3-Dehydroecdysone. EC 1.1.3.16
2. unnamed reaction (rxn44973): NADPH + H+ + 3-Dehydroecdysone <=> NADP + 3-Epiecdysone. dG'0 -2.2 +/- 0.4 kcal/mol (eQuilibrator)
3. ecdysone 26-hydroxylase (rxn47236): 3 O2 + 20-Hydroxyecdysone + 3 Reduced flavin <=> 4 H2O + 4 H+ + 3 Flavin + 20-hydroxyecdysonate
4. unnamed reaction (rxn41666): ATP + Ecdysteroids <=> ADP + Ecdysteroids-22P
5. unnamed reaction (rxn43972): H2O + Ecdysteroids-22P <=> Phosphate + H+ + Ecdysteroids

These steps belong to the MetaCyc pathway ecdysteroid metabolism (arthropods).
Classes: Activation; Inactivation; Activation/Inactivation/Interconversion; Metabolic Clusters